Pathway figure: Research Progress of Antiangiogenic Therapy, Immune Therapy and Tumor Microenvironment
Paper: The Research Progress of Antiangiogenic Therapy, Immune Therapy and Tumor Microenvironment. Haoyue Hu, et al. Front Immunol. 2022;13:802846. PMC8905241, F1

Caption: Angiogenic signaling pathway and key anti-angiogenic targets in tumor angiogenesis. VEGFR、PDGFR、FGFR、c-kit、c-Met involved in the key molecular signal events(RAS-RAF-MEK-ERK signaling pathway and PI3K-AKT-mTOR signaling pathway) which plays a significant role in tumor proliferation, migration and invasion. All approved angiogenic tyrosine kinase inhibitors (TKIs) can target multiple receptors simultaneously and inhibit the transduction of downstream signaling.
